3-oxo-lignoceroyl-CoA (cpd24264) in ModelSEED biochemistry

formula C45H76N7O18P3S, charge -4, mass 1131.0; SMILES CCCCCCCCCCCCCCCCCCCCCC(=O)CC(=O)SCCNC(=O)CCNC(=O)[C@H](O)C(C)(C)COP(=O)([O-])OP(=O)([O-])OC[C@H]1O[C@@H](n2cnc3c(N)ncnc32)[C@H](O)[C@@H]1OP(=O)([O-])[O-]; InChIKey JJSJTIWFKNSCHC-JBKAVQFISA-J

Synonyms: 3'-phosphonatoadenosine 5'-{3-[(3R)-3-hydroxy-2,2-dimethyl-4-oxo-4-{[3-({2-[(3-oxotetracosanoyl)sulfanyl]ethyl}amino)-3-oxopropyl]amino}butyl] diphosphate}; 3-keto-C24-CoA(4-); 3-ketolignoceroyl-CoA(4-); 3-ketolignoceroyl-coenzyme A(4-); 3-ketotetracosanoyl-CoA(4-); 3-ketotetracosanoyl-coenzyme A(4-); 3-oxo-C24-CoA(4-); 3-oxolignoceroyl-CoA

MetaCyc CPD-14273; ChEBI 73977

Formed in:
- NADP + (3R)-3-hydroxy-lignoceroyl-CoA <=> NADPH + H+ + 3-oxo-lignoceroyl-CoA (rxn23535, EC 1.1.1.-)
- H+ + Malonyl-CoA + Behenoyl-CoA <=> CoA + CO2 + 3-oxo-lignoceroyl-CoA (rxn23559, EC 2.3.1.-)